# Glycine amidinotransferase, mitochondrial (gene GATM, UniProt P50440, HMDBP00463, locus 15q21.1); also called L-arginine:glycine amidinotransferase, Transamidinase

Organism: Homo sapiens
Type: enzyme
EC: 2.1.4.1
Location: Cytoplasm; Peripheral membrane protein; Mitochondrion inner membrane; Intermembrane side (Potential)
General function: Amino acid transport and metabolism
Specific function: Catalyzes the biosynthesis of guanidinoacetate, the immediate precursor of creatine. Creatine plays a vital role in energy metabolism in muscle tissues. May play a role in embryonic and central nervous system development. May be involved in the response to heart failure by elevating local creatine synthesis.

## Reactions
reaction R00565 (experimental data)
reaction R01989 (experimental data)

## Pathways
3-Phosphoglycerate dehydrogenase deficiency (SMP00721); Arginine and proline metabolism (map00330); Arginine and proline metabolism (map00330); Arginine: Glycine Amidinotransferase Deficiency (AGAT Deficiency) (SMP00362); creatine biosynthesis; Creatine deficiency, guanidinoacetate methyltransferase deficiency (SMP00504); Dihydropyrimidine Dehydrogenase Deficiency (DHPD) (SMP00179); Dimethylglycine Dehydrogenase Deficiency (SMP00484); Dimethylglycine Dehydrogenase Deficiency (SMP00242); Glycine, serine and threonine metabolism (map00260); Glycine, serine and threonine metabolism (map00260); Guanidinoacetate Methyltransferase Deficiency (GAMT Deficiency) (SMP00188); Hyperglycinemia, non-ketotic (SMP00485); Hyperornithinemia with gyrate atrophy (HOGA) (SMP00505); Hyperornithinemia-hyperammonemia-homocitrullinuria [HHH-syndrome] (SMP00506); Hyperprolinemia Type I (SMP00361); Hyperprolinemia Type II (SMP00360); L-arginine:glycine amidinotransferase deficiency (SMP00507); Non Ketotic Hyperglycinemia (SMP00223); Ornithine Aminotransferase Deficiency (OAT Deficiency) (SMP00363); Prolidase Deficiency (PD) (SMP00207); Prolinemia Type II (SMP00208); Sarcosinemia (SMP00244)

## Associated metabolites
L-Arginine; Guanidoacetic acid; Glycine (PMID 17486546, 16970975); gamma-Aminobutyric acid (PMID 17139284, 17016423); 4-Guanidinobutanoic acid; Ornithine (PMID 17139284, 17016423, 7173402, 11691635, 5335895); Creatine; Spermine; Spermidine; Norspermidine; N1-Acetylspermine; Putrescine; L-alpha-Aminobutyric acid (PMID 17139284, 17016423)

## Gene Ontology
Biological process: cellular nitrogen compound metabolic process; response to oxidative stress; response to nutrient; response to mercury ion; response to peptide hormone stimulus; embryo development; creatine biosynthetic process; tissue regeneration
Cellular component: mitochondrial inner membrane; mitochondrial intermembrane space
Molecular function: glycine amidinotransferase activity; hydrolase activity, acting on carbon-nitrogen (but not peptide) bonds, in linear amidines

## References
PMID 14702039, PMID 15489334, PMID 19608861, PMID 16572171, PMID 8313955, PMID 3800397, PMID 9148748, PMID 9165070, PMID 16820567, PMID 16125225, PMID 16614068, PMID 9218780, PMID 9266688, PMID 9915841, PMID 11555793